# NR0B2 (nuclear receptor subfamily 0 group B member 2)

Organism: Homo sapiens
Source: CollecTRI
Content: signed transcription factor to target gene interactions collected from curated and text-mined resources

Activated targets (6):
- FOS (Fos proto-oncogene, AP-1 transcription factor subunit): ExTRI, GEREDB; PMID 12571228, 19509248, 9452499
- JUN (Jun proto-oncogene, AP-1 transcription factor subunit): GEREDB; PMID 19509248
- MIR206 (microRNA 206): ExTRI, GEREDB, NTNU curated; PMID 19721712
- MMP9 (matrix metallopeptidase 9): GEREDB; PMID 17071613
- PTGS2 (prostaglandin-endoperoxide synthase 2): ExTRI, TRRUST; PMID 18775915, 21613300
- RUNX2 (RUNX family transcription factor 2): ExTRI, NTNU curated; PMID 21147283

Repressed targets (53):
- CCND1 (cyclin D1): ExTRI, GEREDB, NTNU curated; PMID 12571228, 18537191
- PCK2 (phosphoenolpyruvate carboxykinase 2, mitochondrial): GEREDB, SIGNOR, TRRUST; PMID 15047713, 15358835, 17094771, 17909097, 18459945, 20688914
- TIMP1 (TIMP metallopeptidase inhibitor 1): ExTRI, GEREDB; PMID 15860571
- CYP7A1 (cytochrome P450 family 7 subfamily A member 1): ExTRI, GEREDB, GOA, NTNU curated, TRRUST; PMID 11030332, 11518759, 12525500, 15314177, 15358835, 15581596, 15817812, 16049268, 17145766, 17654698, 18323469, 19056864 and 8 more
- FN1 (fibronectin 1): ExTRI, GEREDB; PMID 19643931
- ACAT2 (acetyl-CoA acetyltransferase 2): ExTRI, NTNU curated; PMID 22155889
- CYP19A1 (cytochrome P450 family 19 subfamily A member 1): ExTRI, GEREDB; PMID 14593077
- THRA (thyroid hormone receptor alpha): SIGNOR; PMID 11368516
- FOXO3 (forkhead box O3): GEREDB; PMID 17390079
- HES6 (hes family bHLH transcription factor 6): ExTRI, NTNU curated; PMID 24038081
- DNMT1 (DNA methyltransferase 1): ExTRI, NTNU curated; PMID 21459093
- G6PC1 (glucose-6-phosphatase catalytic subunit 1): ExTRI, GEREDB, NTNU curated, SIGNOR, TRRUST; PMID 15358835, 17909097, 18459945, 18505831, 19720831, 20688914, 21081708
- SERPINE1 (serpin family E member 1): ExTRI, GEREDB, NTNU curated; PMID 17074765, 19643931, 19887897
- PDX1 (pancreatic and duodenal homeobox 1): ExTRI, GEREDB; PMID 17259388
- MAFA (MAF bZIP transcription factor A): ExTRI, GEREDB; PMID 17259388
- ESRRG (estrogen related receptor gamma): GEREDB, SIGNOR; PMID 11705994, 19721712
- SCT (secretin): ExTRI, GEREDB; PMID 16888194, 19372104
- ESR2 (estrogen receptor 2): SIGNOR; PMID 10648597
- SMAD7 (SMAD family member 7): GEREDB; PMID 17074765
- HNF1A (HNF1 homeobox A): ExTRI, GEREDB, NTNU curated; PMID 12601360
- ABCA1 (ATP binding cassette subfamily A member 1): ExTRI, GEREDB; PMID 12198243, 22424975
- SLC10A1 (solute carrier family 10 member 1): ExTRI, NTNU curated; PMID 11438503, 14701722, 16123152
- SLC10A2 (solute carrier family 10 member 2): ExTRI, GEREDB; PMID 12456679, 15239098, 15591588
- DHFR (dihydrofolate reductase): NTNU curated; PMID 12571228
- CYP8B1 (cytochrome P450 family 8 subfamily B member 1): ExTRI, NTNU curated, TRRUST; PMID 11535594, 12525500, 15581596, 18323469, 21566081
- SLC51A (solute carrier family 51 member A): ExTRI, GEREDB; PMID 16357058
- E2F1 (E2F transcription factor 1): TRRUST; PMID 18657049
- CYP1A1 (cytochrome P450 family 1 subfamily A member 1): ExTRI, GEREDB, NTNU curated; PMID 11368516
- MYC (MYC proto-oncogene, bHLH transcription factor): NTNU curated; PMID 12571228
- EGR1 (early growth response 1): ExTRI, NTNU curated; PMID 21725089, 24619556
- CDKN1A (cyclin dependent kinase inhibitor 1A): ExTRI, GEREDB; PMID 11502738, 14752053, 17074765, 19322021
- APOB (apolipoprotein B): GEREDB; PMID 15337761
- hsa-miR-433-3p: ExTRI, GEREDB; PMID 18776219, 19946636
- NR5A2 (nuclear receptor subfamily 5 group A member 2): ExTRI, NTNU curated; PMID 14593077, 18385139, 20375098
- ESR1 (estrogen receptor 1): GEREDB; PMID 15835920
- GCK (glucokinase): ExTRI, GEREDB, NTNU curated; PMID 14752053, 19366697
- NR1H3 (nuclear receptor subfamily 1 group H member 3): ExTRI, SIGNOR; PMID 12198243
- SLC22A7 (solute carrier family 22 member 7): ExTRI, NTNU curated; PMID 15692145
- hsa-miR-127-3p: ExTRI, GEREDB; PMID 18776219, 19946636
- PDK4 (pyruvate dehydrogenase kinase 4): ExTRI, NTNU curated; PMID 21081708, 22698918
- UGT1A6 (UDP glucuronosyltransferase family 1 member A6): ExTRI, GEREDB, NTNU curated; PMID 11368516
- SLC51B (SLC51 subunit beta): ExTRI, GEREDB; PMID 16357058
- HNF4G (hepatocyte nuclear factor 4 gamma): GEREDB; PMID 15047713
- AGT (angiotensinogen): ExTRI, GEREDB; PMID 14672953, 19887897
- FOXO4 (forkhead box O4): GEREDB; PMID 17390079
- HNF4A (hepatocyte nuclear factor 4 alpha): ExTRI, GEREDB, NTNU curated, SIGNOR; PMID 10594021, 11535594, 11679424, 12601360, 12716764, 14672953, 16527247, 21725089, 24318876
- PPARGC1A (PPARG coactivator 1 alpha): ExTRI, NTNU curated; PMID 16213225, 18385139
- NR1H2 (nuclear receptor subfamily 1 group H member 2): SIGNOR; PMID 12198243
- SMAD3 (SMAD family member 3): ExTRI, GEREDB, NTNU curated; PMID 17074765
- BGLAP (bone gamma-carboxyglutamate protein): ExTRI, NTNU curated; PMID 19594294, 21147283, 24389415
- ANG (angiogenin): ExTRI, NTNU curated; PMID 14672953
- INS (insulin): ExTRI, GEREDB; PMID 17259388, 21817852
- ACTG2 (actin gamma 2, smooth muscle): GEREDB; PMID 19643931

Targets with no sign in the literature, counted as activated by default (63):
- ABCG1 (ATP binding cassette subfamily G member 1): ExTRI; PMID 12198243
- ADIPOQ (adiponectin, C1Q and collagen domain containing): ExTRI, NTNU curated; PMID 16803864
- AHR (aryl hydrocarbon receptor): ExTRI; PMID 11368516
- APOA2 (apolipoprotein A2): ExTRI; PMID 15637110
- APOC3 (apolipoprotein C3): ExTRI, TRRUST; PMID 15637110, 20516075, 22197810
- APOM (apolipoprotein M): ExTRI; PMID 17977826
- BMAL1 (basic helix-loop-helix ARNT like 1): ExTRI; PMID 17204240
- CASP1 (caspase 1): ExTRI; PMID 10022928
- CDX1 (caudal type homeobox 1): GEREDB; PMID 18775915
- CES2 (carboxylesterase 2): ExTRI; PMID 16527247
- CETP (cholesteryl ester transfer protein): ExTRI; PMID 11331284
- CLOCK (clock circadian regulator): ExTRI; PMID 17204240
- CRTC2 (CREB regulated transcription coactivator 2): ExTRI; PMID 20688914
- CSN2 (casein beta): ExTRI; PMID 12060651
- CYP27A1 (cytochrome P450 family 27 subfamily A member 1): TRRUST; PMID 15581596
- CYP2D6 (cytochrome P450 family 2 subfamily D member 6 (gene/pseudogene)): ExTRI; PMID 24318876
- CYP3A4 (cytochrome P450 family 3 subfamily A member 4): ExTRI; PMID 16455805, 22982774
- DSPP (dentin sialophosphoprotein): ExTRI; PMID 23010719
- EGFR (epidermal growth factor receptor): ExTRI; PMID 10843991
- EHMT2 (euchromatic histone lysine methyltransferase 2): ExTRI; PMID 17145766
- EID1 (EP300 interacting inhibitor of differentiation 1): ExTRI; PMID 24379397
- EP300 (EP300 lysine acetyltransferase): GEREDB; PMID 17074765
- FABP6 (fatty acid binding protein 6): ExTRI; PMID 12525500, 16522742
- GAB2 (GRB2 associated binding protein 2): ExTRI; PMID 15170389
- GBA2 (glucosylceramidase beta 2): ExTRI; PMID 16436500
- HDC (histidine decarboxylase): ExTRI; PMID 24415870
- IBSP (integrin binding sialoprotein): ExTRI; PMID 21147283
- IL12B (interleukin 12B): ExTRI; PMID 20145200
- IL2 (interleukin 2): ExTRI; PMID 10458769, 11021818, 15170389
- INPP5D (inositol polyphosphate-5-phosphatase D): ExTRI; PMID 23479228
- KRAS (KRas proto-oncogene, GTPase): ExTRI; PMID 11502738
- MAPK8 (mitogen-activated protein kinase 8): ExTRI; PMID 21719561
- MDM2 (MDM2 proto-oncogene): ExTRI; PMID 22197810
- MTF1 (metal regulatory transcription factor 1): ExTRI; PMID 22362755
- NEUROD1 (neuronal differentiation 1): ExTRI; PMID 14752053
- NR0B2 (nuclear receptor subfamily 0 group B member 2): ExTRI, GOA, NTNU curated; PMID 19085950, 20375098
- NR1I2 (nuclear receptor subfamily 1 group I member 2): ExTRI; PMID 12805410
- NR1I3 (nuclear receptor subfamily 1 group I member 3): GEREDB; PMID 14963109
- NR4A1 (nuclear receptor subfamily 4 group A member 1): ExTRI, NTNU curated; PMID 15625237
- PCK1 (phosphoenolpyruvate carboxykinase 1): ExTRI, NTNU curated; PMID 12324453, 15358835, 17094771, 18459945, 18505831, 19720831, 20688914, 22977252
- PDCD5 (programmed cell death 5): ExTRI; PMID 24343129
- PIK3C3 (phosphatidylinositol 3-kinase catalytic subunit type 3): ExTRI; PMID 9452499
- PLTP (phospholipid transfer protein): ExTRI; PMID 22683342
- POU2F1 (POU class 2 homeobox 1): NTNU curated; PMID 16436500
- PPARG (peroxisome proliferator activated receptor gamma): ExTRI, GEREDB, NTNU curated; PMID 11696534, 16803864, 24038081
- PRKAA1 (protein kinase AMP-activated catalytic subunit alpha 1): ExTRI; PMID 17909097
- PRKAA2 (protein kinase AMP-activated catalytic subunit alpha 2): ExTRI; PMID 17909097
- PTPN6 (protein tyrosine phosphatase non-receptor type 6): ExTRI; PMID 11021818, 11679424, 11834522, 12071971, 15870198, 17218319, 18519703, 21719561, 22458980, 9029091, 9452499
- REG1A (regenerating family member 1 alpha): ExTRI; PMID 21952243
- SCARB1 (scavenger receptor class B member 1): ExTRI; PMID 16168958
- SERPINE2 (serpin family E member 2): NTNU curated; PMID 19887897
- SIRT1 (sirtuin 1): ExTRI; PMID 20185821, 20375098, 21081708
- SLC2A4 (solute carrier family 2 member 4): ExTRI; PMID 21952243
- SPP1 (secreted phosphoprotein 1): ExTRI, GEREDB; PMID 19880446
- STRA8 (stimulated by retinoic acid 8): GEREDB; PMID 17289919
- SYK (spleen associated tyrosine kinase): ExTRI; PMID 10458769
- TCF3 (transcription factor 3): ExTRI; PMID 14752053
- TIMP2 (TIMP metallopeptidase inhibitor 2): ExTRI; PMID 16326706
- TNF (tumor necrosis factor): ExTRI; PMID 11834522
- TP53 (tumor protein p53): ExTRI; PMID 20185821
- TPH2 (tryptophan hydroxylase 2): ExTRI; PMID 17568567
- VDR (vitamin D receptor): ExTRI; PMID 24365583
- XPR1 (xenotropic and polytropic retrovirus receptor 1): ExTRI; PMID 17071613
